Automatic matches of the figure's words to Homo sapiens gene names (unchecked): TNF, CRH, POMC
Automatic matches of the figure's words to Mus musculus gene names (unchecked): Tnf, Crh, Pomc

Caption: Human hair follicles display HPA axis-like regulatory feedback systems. Affected by hair stress-sensors, the sympathetic nerve activity elevates to different degrees, showing neuroendocrine production and release of corticotropin releasing hormone (CRH), which leads to signal transduction pathway enhances the production and secretion of the anterior pituitary-derived POMC peptides, ACTH, and β-endorphin. Meanwhile, the glucocorticoid receptor agonist cortisol down-regulates follicular CRH expression as an adaptive response to stabilize and restore the general homeostasis.
Paper: Recent Progress in the Understanding of the Effect of Sympathetic Nerves on Hair Follicle Growth. Jiarui Zhang, et al. Front Cell Dev Biol. 2021;9:736738. PMC8427189, F2
Pathway figure: Recent Progress in the Understanding of the Effect of Sympathetic Nerves on Hair Follicle Growth
